Network: KSHV vIRF2 to IFN signaling pathway
KEGG network element N00261, Homo sapiens
Type: Pathogen

Definition:
vIRF2 -| (STAT1+STAT2+IRF9)

Steps:
Step 1: vIRF2 inhibits (STAT1+STAT2+IRF9).

Perturbants:
* K21654 (vIRF2)  vIRF2; KSHV interferon regulatory factor-like protein 2

Genes:
* STAT1; signal transducer and activator of transcription 1 (GeneID 6772)
* STAT2; signal transducer and activator of transcription 2 (GeneID 6773)
* IRF9; interferon regulatory factor 9 (GeneID 10379)

Network maps:
* TLR signaling (nt06517)
* IFN signaling (cancer) (nt06222)
* Kaposi sarcoma-associated herpesvirus (KSHV) (nt06164)

Pathways:
* Kaposi sarcoma-associated herpesvirus infection (hsa05167)

Diseases:
* Kaposi sarcoma (H00041)

References:
* Schulz TF and Cesarman E. Kaposi Sarcoma-associated Herpesvirus: mechanisms of oncogenesis. Curr Opin Virol 14:116-28 (2015) doi:10.1016/j.coviro.2015.08.016
* Mutocheluh M et al. Kaposi's sarcoma-associated herpesvirus viral interferon regulatory factor-2 inhibits type 1 interferon signalling by targeting interferon-stimulated gene factor-3. J Gen Virol 92:2394-8 (2011) doi:10.1099/vir.0.034322-0
* Rezaee SA et al. Kaposi's sarcoma-associated herpesvirus immune modulation: an overview. J Gen Virol 87:1781-804 (2006) doi:10.1099/vir.0.81919-0
* Liang C et al. Immune evasion in Kaposi's sarcoma-associated herpes virus associated oncogenesis. Semin Cancer Biol 18:423-36 (2008) doi:10.1016/j.semcancer.2008.09.003
